FER (FER tyrosine kinase)
Homo sapiens, iPTMnet

Substrates (phosphorylation sites) (8):
- AR (androgen receptor): Y225 (SIGNOR); PMID 23906537
- CTNNB1 (catenin beta 1): Y142 (HPRD); PMID 12640114
- CTTN (cortactin): Y421 (HPRD); Y384 (HPRD); PMID 10921917, 16497976, 17016520, 17287340, 17389395, 18088087, 18491316, 18669648, 18707149, 19413330, 20068231, 9748248
- FER (FER tyrosine kinase): S434 (HPRD); Y402 (HPRD); Y714 (HPRD); Y615 (neXtProt); Y714 (neXtProt); PMID 17192257, 18691976, 20068231, 17389395, 10998246, 19901323, 19159681, 10074905
- JUP (junction plakoglobin): Y550 (HPRD); PMID 14517306
- PECAM1 (platelet and endothelial cell adhesion molecule 1): Y690 (neXtProt); Y713 (neXtProt); Y690 (SIGNOR); Y713 (SIGNOR); Y690 (UniProt); Y713 (UniProt); PMID 12972546, 16731527, 19342684
- PTK2 (protein tyrosine kinase 2): Y861 (neXtProt); Y925 (neXtProt); PMID 19339212
- STAT3 (signal transducer and activator of transcription 3): Y705 (neXtProt); Y705 (UniProt); PMID 10878010, 19147545, 19159681, 12763138
